Helix-turn-helix CENPB type domain family
Organism: Homo sapiens
Source: HGNC, mainclass

Members (13):
CENPB, CENPBD1P, JRK, JRKL, POGK, POGZ, TIGD1, TIGD2, TIGD3, TIGD4, TIGD5, TIGD6, TIGD7